cis-Prenyl-tRNA
KEGG compound C16467
Also called: tRNA containing N6-(cis-hydroxy)isopentenyladenosine

Properties
  Formula: C15H22N5O8P(C5H8O6PR)n(C5H8O6PR)n

Reactions
  tRNA containing 6-isopentenyladenosine <=> cis-Prenyl-tRNA (R08077)
  cis-Prenyl-tRNA <=> cis-Zeatin riboside monophosphate (R08078)

Pathways
  Zeatin biosynthesis (map00908)
  Biosynthesis of secondary metabolites (map01110)

Cross-references
  PubChem: 47205763
  ChEBI: 80510
